Camptothecin resistance is determined by the regulation of topoisomerase I degradation mediated by ubiquitin proteasome pathway
Camptothecin resistance is determined by the regulation of topoisomerase I degradation mediated by ubiquitin proteasome pathway. Koji Ando, et al. Oncotarget. 2017 Jul 4;8(27):43733-43751. PMC5546437, F7

. Schematic representation of UPP mediated degradation of topoI in response to CPT.
